DFFA/B (DNA fragmentation factor)
Signalling relations curated in SPIKE. Organism: Homo sapiens.
DNA fragmentation factor (DFF) is a heterodimeric protein of 40-kD (DFFB) and 45-kD (DFFA) subunits.

Complex with members: DFFA, DFFB